Organism: Homo sapiens
Source: CORUM
Cell line: HeLa cells
Purification: coimmunoprecipitation
Reference: PMID 16837549

Subunits (12):
- AP3B1 (adaptor related protein complex 3 subunit beta 1): AP-3 complex subunit beta-1
- AP3D1 (adaptor related protein complex 3 subunit delta 1): AP-3 complex subunit delta-1
- AP3M1 (adaptor related protein complex 3 subunit mu 1): AP-3 complex subunit mu-1
- AP3S1 (adaptor related protein complex 3 subunit sigma 1): AP-3 complex subunit sigma-1
- BLOC1S1 (biogenesis of lysosomal organelles complex 1 subunit 1): Biogenesis of lysosome-related organelles complex 1 subunit 1
- BLOC1S2 (biogenesis of lysosomal organelles complex 1 subunit 2): Biogenesis of lysosome-related organelles complex 1 subunit 2
- BLOC1S3 (biogenesis of lysosomal organelles complex 1 subunit 3): Biogenesis of lysosome-related organelles complex 1 subunit 3
- BLOC1S4 (biogenesis of lysosomal organelles complex 1 subunit 4): Biogenesis of lysosome-related organelles complex 1 subunit 4
- BLOC1S5 (biogenesis of lysosomal organelles complex 1 subunit 5): Biogenesis of lysosome-related organelles complex 1 subunit 5
- BLOC1S6 (biogenesis of lysosomal organelles complex 1 subunit 6): Biogenesis of lysosome-related organelles complex 1 subunit 6
- DTNBP1 (dystrobrevin binding protein 1): Dysbindin
- SNAPIN (SNAP associated protein): SNARE-associated protein Snapin

Complex: AP3-BLOC1 complex
BLOC-1 interacts physically and functionally with AP-3 to facilitate the trafficking of a known AP-3 cargo.
Functions: melanosome organization; clathrin-coated vesicle cargo loading, AP-3-mediated; regulation of vesicle-mediated transport
